HSD17B3 protein (gene HSD17B3, UniProt Q6FH62, HMDBP09115, locus 9q22); also called SubName: Hydroxysteroid (17-beta) dehydrogenase 3

Organism: Homo sapiens
Type: enzyme
General function: Involved in oxidoreductase activity
Domains: adh_short (PF00106)

Associated metabolites
Androstenedione

Gene Ontology
Function: catalytic activity; binding; oxidoreductase activity
Process: metabolic process; oxidation reduction